A KEGG module

Reaction steps
Step 1: Octanoyl-CoA => [Lipoyl-carrier protein E2]-N6-octanoyl-L-lysine. Octanoyl-CoA + Lipoyl-carrier protein E2 <=> [Lipoyl-carrier protein E2]-N6-octanoyl-L-lysine + CoA (R12431, EC 2.3.1.-); catalysed by octanoyl-CoA:protein transferase (LIP3, AIM22, K23750). Genes: budding yeast AIM22.
Step 2: [Lipoyl-carrier protein E2]-N6-octanoyl-L-lysine => Enzyme N6-(dihydrolipoyl)lysine. [Lipoyl-carrier protein E2]-N6-octanoyl-L-lysine + [Fe-S] cluster scaffold protein carrying a [4Fe-4S]2+ cluster + 2 S-Adenosyl-L-methionine + 2 Reduced [2Fe-2S] ferredoxin + 8 H+ <=> Enzyme N6-(dihydrolipoyl)lysine + [Fe-S] cluster scaffold protein + 2 Hydrogen sulfide + 4 Fe2+ + 2 L-Methionine + 2 5'-Deoxyadenosine + 2 Oxidized [2Fe-2S] ferredoxin (R12423, EC 2.8.1.8); catalysed by lipoyl synthase (lipA, LIAS, K03644). Genes: human LIAS; budding yeast LIP5; Arabidopsis LIP1, AT5G08415; E. coli lipA.

Required orthologs, block by block
Step 1: octanoyl-CoA:protein transferase (LIP3, AIM22, K23750)
Step 2: lipoyl synthase (lipA, LIAS, K03644)

Logical definition
K23750 K03644

Organisms with the complete set
* 41 genomes: Fungi 41
* Including Saccharomyces cerevisiae (budding yeast)

This module is Lipoic acid biosynthesis, octanoyl-CoA => dihydrolipoyl-E2.
KEGG module M00884
Class: Pathway modules > Metabolism of cofactors and vitamins > Cofactor and vitamin metabolism

Pathways
* Lipoic acid metabolism (map00785)
* Metabolic pathways (map01100)
* Biosynthesis of cofactors (map01240)

References
* Hermes FA and Cronan JE. The role of the Saccharomyces cerevisiae lipoate protein ligase homologue, Lip3, in lipoic acid synthesis. Yeast 30:415-27 (2013) doi:10.1002/yea.2979
